Organism: Homo sapiens
Category: Metabolic

Description
Metabolites of Template4MB1 are predicted with biotransformer.

Proteins
Cytochrome P450 3A4 (CYP3A4, P08684)

Compounds and other labels in the diagram
Liver; Midodrine; Pentazocine; Sildenafil

References
PMID 35536252

Pathway: Template4MB1 Predicted Metabolism Pathway (PW176440)